FABP4 reversed the regulation of leptin on mitochondrial fatty acid oxidation in mice adipocytes
FABP4 reversed the regulation of leptin on mitochondrial fatty acid oxidation in mice adipocytes. Lu Gan, et al. Sci Rep. 2015;5:13588. PMC4550852, F7

FABP4 and leptin play opposite role in mitochondrial fatty acid oxidation. Our co-author Zhenjiang Liu designed and drew this Figure.

Text mining of the figure suggests these Homo sapiens genes: FABP4, MTOR, AOX1
